References for The Pore-forming B18 Peptide derived from the B49Mod1 Protein (B49-B18) Family (TC 1.D.118)

Lyu, Y., W.D. Mahauad-Fernandez, and C.M. Okeoma. (2020). Development and Characterization of the Shortest Anti-Adhesion Peptide Analogue of B49Mod1. Molecules 25:.